Transferred to 2.3.3.9
EC 4.1.3.2
Class: Lyases > Carbon-carbon lyases > Oxo-acid-lyases

Comment:
- Transferred entry: malate synthase. Now EC 2.3.3.9, malate synthase

History:
- EC 4.1.3.2 created 1961, deleted 2002
